# PTC2

Organism: Saccharomyces cerevisiae S288C
Source: Gene Ontology annotations (SGD)

Targets (3):
- CDC28 (S000000364), cyclin-dependent serine/threonine-protein kinase CDC28: target of protein serine/threonine phosphatase activity, direct assay, PMID 10580002
- IRE1 (S000001121), bifunctional endoribonuclease/protein kinase IRE1: target of protein serine/threonine phosphatase activity, direct assay, PMID 9528768
- HOG1 (S000004103), mitogen-activated protein kinase HOG1: target of MAP kinase serine/threonine phosphatase activity, direct assay, PMID 12477803

Regulator gene: S000000891, type 2C protein phosphatase PTC2
